# C-C motif chemokine 15/23
KEGG ortholog K05511
Symbol: CCL15_23

Pathways
- Cytokine-cytokine receptor interaction (map04060)
- Viral protein interaction with cytokine and cytokine receptor (map04061)
- Chemokine signaling pathway (map04062)

Functional classification
- KEGG Orthology (KO) > Brite Hierarchies > Protein families: signaling and cellular processes > Cytokines and neuropeptides
- Cytokines and neuropeptides > Cytokines > Chemokines

Genes in model organisms
- Homo sapiens (human): CCL15, CCL23

References
- Youn BS et al. Molecular cloning of leukotactin-1: a novel human beta-chemokine, a chemoattractant for neutrophils, monocytes, and lymphocytes, and a potent agonist at CC chemokine receptors 1 and 3. J Immunol 159:5201-5 (1997) PMID:9548457
- Patel VP et al. Molecular and functional characterization of two novel human C-C chemokines as inhibitors of two distinct classes of myeloid progenitors. J Exp Med 185:1163-72 (1997) PMID:9104803
